RHEA:62692: 2 1,2,3,4,6-pentakis-O-galloyl-beta-D-glucose + O2 = 2 tellimagrandin II + 2 H2O + 2 H(+)

Left side:
- 2 x 1,2,3,4,6-pentakis-O-galloyl-beta-D-glucose [1,2,3,4,6-pentakis-O-galloyl-β-D-glucose(1−)]: CHEBI:145902; formula C41H31O26, charge -1; SMILES O=C(OC[C@H]1O[C@@H](OC(=O)c2cc(O)c([O-])c(O)c2)[C@H](OC(=O)c2cc(O)c(O)c(O)c2)[C@@H](OC(=O)c2cc(O)c(O)c(O)c2)[C@@H]1OC(=O)c1cc(O)c(O)c(O)c1)c1cc(O)c(O)c(O)c1
- O2 [dioxygen]: CHEBI:15379; formula O2, charge 0; SMILES O=O
Right side:
- 2 x tellimagrandin II [tellimagrandin II(2−)]: CHEBI:145905; formula C41H28O26, charge -2; SMILES O=C(O[C@@H]1O[C@@H]2COC(=O)c3cc(O)c(O)c(O)c3-c3c(cc(O)c(O)c3[O-])C(=O)O[C@H]2[C@H](OC(=O)c2cc(O)c(O)c(O)c2)[C@H]1OC(=O)c1cc(O)c(O)c(O)c1)c1cc(O)c([O-])c(O)c1
- 2 x H2O [water]: CHEBI:15377; formula H2O, charge 0; SMILES O
- 2 x H(+) [hydron]: CHEBI:15378; formula H, charge 1; SMILES [H+]
Reaction SMILES (left to right): O=C(OC[C@H]1O[C@@H](OC(=O)C2=CC(O)=C([O-])C(O)=C2)[C@H](OC(=O)C2=CC(O)=C(O)C(O)=C2)[C@@H](OC(=O)C2=CC(O)=C(O)C(O)=C2)[C@@H]1OC(=O)C1=CC(O)=C(O)C(O)=C1)C1=CC(O)=C(O)C(O)=C1.O=C(OC[C@H]1O[C@@H](OC(=O)C2=CC(O)=C([O-])C(O)=C2)[C@H](OC(=O)C2=CC(O)=C(O)C(O)=C2)[C@@H](OC(=O)C2=CC(O)=C(O)C(O)=C2)[C@@H]1OC(=O)C1=CC(O)=C(O)C(O)=C1)C1=CC(O)=C(O)C(O)=C1.O=O>>O=C(O[C@@H]1O[C@@H]2COC(=O)C3=CC(O)=C(O)C(O)=C3C3=C(C=C(O)C(O)=C3[O-])C(=O)O[C@H]2[C@H](OC(=O)C2=CC(O)=C(O)C(O)=C2)[C@H]1OC(=O)C1=CC(O)=C(O)C(O)=C1)C1=CC(O)=C([O-])C(O)=C1.O=C(O[C@@H]1O[C@@H]2COC(=O)C3=CC(O)=C(O)C(O)=C3C3=C(C=C(O)C(O)=C3[O-])C(=O)O[C@H]2[C@H](OC(=O)C2=CC(O)=C(O)C(O)=C2)[C@H]1OC(=O)C1=CC(O)=C(O)C(O)=C1)C1=CC(O)=C([O-])C(O)=C1.[H]O[H].[H]O[H].[H+].[H+]
Status: approved, chemically balanced.
Cross-references: MetaCyc RXN-8719

Literature: PMID:12620341, PMID:16153405
